Regulator: LEU3
Species: Saccharomyces cerevisiae S288C
Database: Saccharomyces Genome Database
Regulator gene: YLR451W, leucine-responsive transcriptional regulator LEU3

Targets (136):
- SNR8 (snR8), ncRNA: chromatin immunoprecipitation-chip
- CCR4 (YAL021C), CCR4-NOT core exoribonuclease subunit CCR4: chromatin immunoprecipitation-chip, cellular response to heat
- GDH3 (YAL062W), glutamate dehydrogenase (NADP(+)) GDH3: microarray RNA expression level
- TDA8 (YAL064C-A), Tda8p: chromatin immunoprecipitation-chip, cellular response to heat
- YAT1 (YAR035W), carnitine O-acetyltransferase YAT1: chromatin immunoprecipitation-chip, cellular response to heat
- PIM1 (YBL022C), ATP-dependent Lon protease PIM1: chromatin immunoprecipitation-chip, cellular response to heat
- YBL055C, 3'-5'-exodeoxyribonuclease: chromatin immunoprecipitation-chip, cellular response to heat
- EDS1 (YBR033W), Eds1p: chromatin immunoprecipitation-chip, cellular response to heat
- BAP2 (YBR068C), branched-chain amino acid permease BAP2: chromatin immunoprecipitation-chip; microarray RNA expression level
- EXO5 (YBR163W), Exo5p: chromatin immunoprecipitation-chip, cellular response to heat
- AIM4 (YBR194W), Aim4p: chromatin immunoprecipitation-chip, cellular response to heat
- KTR3 (YBR205W), mannosyltransferase KTR3: chromatin immunoprecipitation-chip, cellular response to heat
- SDS24 (YBR214W), Sds24p: chromatin immunoprecipitation-chip, cellular response to heat
- UBX7 (YBR273C), Ubx7p: chromatin immunoprecipitation-chip, cellular response to heat
- HAB1 (YBR285W), Hab1p: chromatin immunoprecipitation-chip, cellular response to heat
- PWP2 (YCR057C), snoRNA-binding rRNA-processing protein PWP2: chromatin immunoprecipitation-chip, cellular response to heat
- RSA4 (YCR072C), Rsa4p: chromatin immunoprecipitation-chip, cellular response to heat
- EGO2 (YCR075W-A), Ego2p: chromatin immunoprecipitation-chip, cellular response to heat
- GPD1 (YDL022W), glycerol-3-phosphate dehydrogenase (NAD(+)) GPD1: chromatin immunoprecipitation-chip, cellular response to heat
- YDL124W, aldo-keto reductase superfamily protein: chromatin immunoprecipitation-chip, cellular response to heat
- HNT1 (YDL125C), adenosine 5'-monophosphoramidase: chromatin immunoprecipitation-chip, cellular response to heat
- LYS14 (YDR034C), Lys14p: chromatin immunoprecipitation-chip, cellular response to heat
- FMN1 (YDR236C), riboflavin kinase: chromatin immunoprecipitation-chip, cellular response to heat
- YDR261C-C, gag protein: chromatin immunoprecipitation-chip, cellular response to heat
- GPI11 (YDR302W), mannose-ethanolamine phosphotransferase GPI11: chromatin immunoprecipitation-chip, cellular response to heat
- DAD4 (YDR320C-A), Dad4p: chromatin immunoprecipitation-chip, cellular response to heat
- RPL12B (YDR418W), 60S ribosomal protein uL11 RPL12B: chromatin immunoprecipitation-chip, cellular response to heat
- STP1 (YDR463W), Stp1p: chromatin immunoprecipitation-chip, cellular response to heat
- PAC11 (YDR488C), dynein intermediate chain: chromatin immunoprecipitation-chip, cellular response to heat
- FMP52 (YER004W), Fmp52p: chromatin immunoprecipitation-chip, cellular response to heat
- AFG3 (YER017C), AAA family ATPase AFG3: chromatin immunoprecipitation-chip, cellular response to heat
- SPC25 (YER018C), kinetochore-associated Ndc80 complex subunit SPC25: chromatin immunoprecipitation-chip, cellular response to heat
- EDC2 (YER035W), Edc2p: chromatin immunoprecipitation-chip, cellular response to heat
- GLN3 (YER040W), nitrogen-responsive transcriptional regulator GLN3: chromatin immunoprecipitation-chip, cellular response to heat
- ALD5 (YER073W), aldehyde dehydrogenase (NAD(P)(+)) ALD5: microarray RNA expression level
- GET2 (YER083C), GET complex subunit GET2: chromatin immunoprecipitation-chip, cellular response to heat
- SBH1 (YER087C-B), Arf family guanine nucleotide exchange factor SBH1: chromatin immunoprecipitation-chip, cellular response to heat
- PRS2 (YER099C), ribose phosphate diphosphokinase subunit PRS2: chromatin immunoprecipitation-chip, cellular response to heat
- FLO8 (YER109C), pseudo: chromatin immunoprecipitation-chip, cellular response to heat
- COG3 (YER157W), Golgi transport complex subunit COG3: chromatin immunoprecipitation-chip, cellular response to heat
- RAD4 (YER162C), Rad4p: chromatin immunoprecipitation-chip, cellular response to heat
- CHD1 (YER164W), chromatin-remodeling ATPase CHD1: chromatin immunoprecipitation-chip, cellular response to heat
- PAB1 (YER165W), polyadenylate-binding protein: chromatin immunoprecipitation-chip, cellular response to heat
- YER175W-A, uncharacterized protein: chromatin immunoprecipitation-chip, cellular response to heat
- MSH4 (YFL003C), MutS family protein MSH4: chromatin immunoprecipitation-chip, cellular response to heat
- BLM10 (YFL007W), proteasome activator BLM10: chromatin immunoprecipitation-chip, cellular response to heat
- YFR012W-A, uncharacterized protein: chromatin immunoprecipitation-chip, cellular response to heat
- RPL2A (YFR031C-A), 60S ribosomal protein uL2 RPL2A: chromatin immunoprecipitation-chip, cellular response to heat
- QCR6 (YFR033C), ubiquinol--cytochrome-c reductase subunit 6: chromatin immunoprecipitation-chip, cellular response to heat
- LEU1 (YGL009C), 3-isopropylmalate dehydratase LEU1: chromatin immunoprecipitation-chip; microarray RNA expression level
- ATE1 (YGL017W), arginyltransferase: chromatin immunoprecipitation-chip, cellular response to heat
- JAC1 (YGL018C), J-type chaperone JAC1: chromatin immunoprecipitation-chip, cellular response to heat
- PGD1 (YGL025C), Pgd1p: chromatin immunoprecipitation-chip, cellular response to heat
- PYC1 (YGL062W), pyruvate carboxylase 1: chromatin immunoprecipitation-chip, cellular response to heat
- ARO2 (YGL148W), bifunctional chorismate synthase/riboflavin reductase: chromatin immunoprecipitation-chip, cellular response to heat
- PEX14 (YGL153W), Pex14p: chromatin immunoprecipitation-chip, cellular response to heat
- EMP24 (YGL200C), Emp24p: chromatin immunoprecipitation-chip, cellular response to heat
- COX18 (YGR062C), membrane insertase COX18: chromatin immunoprecipitation-chip, cellular response to heat
- TEL2 (YGR099W), Tel2p: chromatin immunoprecipitation-chip, cellular response to heat
- DAM1 (YGR113W), Dam1p: chromatin immunoprecipitation-chip, cellular response to heat
- CHO2 (YGR157W), phosphatidylethanolamine N-methyltransferase: chromatin immunoprecipitation-chip, cellular response to heat
- RPS0A (YGR214W), 40S ribosomal protein uS2 RPS0A: chromatin immunoprecipitation-chip, cellular response to heat
- YGR240C-A, uncharacterized protein: chromatin immunoprecipitation-chip, cellular response to heat
- YHL015W-A, uncharacterized protein: chromatin immunoprecipitation-chip, cellular response to heat
- DUR3 (YHL016C), Dur3p: chromatin immunoprecipitation-chip, cellular response to heat
- TDA3 (YHR009C), Tda3p: chromatin immunoprecipitation-chip, cellular response to heat
- KIC1 (YHR102W), putative serine/threonine protein kinase KIC1: chromatin immunoprecipitation-chip, cellular response to heat
- SOL3 (YHR163W), 6-phosphogluconolactonase SOL3: chromatin immunoprecipitation-chip, cellular response to heat
- YHR175W-A, uncharacterized protein: chromatin immunoprecipitation-chip, cellular response to heat
- BAT1 (YHR208W), branched-chain-amino-acid transaminase BAT1: microarray RNA expression level
- SYG1 (YIL047C), Syg1p: chromatin immunoprecipitation-chip, cellular response to heat
- FIS1 (YIL065C), Fis1p: chromatin immunoprecipitation-chip, cellular response to heat
- KTR7 (YIL085C), putative mannosyltransferase: chromatin immunoprecipitation-chip, cellular response to heat
- YJL077W-B, uncharacterized protein: chromatin immunoprecipitation-chip, cellular response to heat
- OPT1 (YJL212C), oligopeptide transporter OPT1: chromatin immunoprecipitation-chip, cellular response to heat
- GPI14 (YJR013W), glycosylphosphatidylinositol-alpha 1,4 mannosyltransferase I: chromatin immunoprecipitation-chip, cellular response to heat
- ILV3 (YJR016C), dihydroxy-acid dehydratase ILV3: chromatin immunoprecipitation-chip; microarray RNA expression level
- ESS1 (YJR017C), peptidylprolyl isomerase ESS1: chromatin immunoprecipitation-chip, cellular response to heat
- BNA1 (YJR025C), 3-hydroxyanthranilate 3,4-dioxygenase: chromatin immunoprecipitation-chip, cellular response to heat
- LLP1 (YJR112W-A), dolichol-linked oligosaccharide pyrophosphatase LLP1: chromatin immunoprecipitation-chip, cellular response to heat
- YJR114W: chromatin immunoprecipitation-chip, cellular response to heat
- SPT23 (YKL020C), Spt23p: chromatin immunoprecipitation-chip, cellular response to heat
- MAE1 (YKL029C), malate dehydrogenase (oxaloacetate-decarboxylating): microarray RNA expression level
- YKL030W: microarray RNA expression level
- OAC1 (YKL120W), Oac1p: chromatin immunoprecipitation-chip; microarray RNA expression level
- NNK1 (YKL171W), protein kinase NNK1: chromatin immunoprecipitation-chip, cellular response to heat
- ADD66 (YKL206C), Add66p: chromatin immunoprecipitation-chip, cellular response to heat
- ALY1 (YKR021W), Aly1p: chromatin immunoprecipitation-chip, cellular response to heat
- PSR1 (YLL010C), phosphatase: chromatin immunoprecipitation-chip, cellular response to heat
- MEU1 (YLR017W), S-methyl-5-thioadenosine phosphorylase: chromatin immunoprecipitation-chip, cellular response to heat
- YLR046C, uncharacterized protein: chromatin immunoprecipitation-chip, cellular response to heat
- HAP1 (YLR256W), Hap1p: microarray RNA expression level
- NKP2 (YLR315W), Nkp2p: chromatin immunoprecipitation-chip, cellular response to heat
- DIC1 (YLR348C), Dic1p: microarray RNA expression level
- YLR349W: microarray RNA expression level
- ILV5 (YLR355C), ketol-acid reductoisomerase: chromatin immunoprecipitation-chip
- ATG33 (YLR356W), Atg33p: chromatin immunoprecipitation-chip
- RSC2 (YLR357W), Rsc2p: chromatin immunoprecipitation-chip, cellular response to heat
- VAC14 (YLR386W), Vac14p: chromatin immunoprecipitation-chip, cellular response to heat
- BDF1 (YLR399C), chromatin-binding protein BDF1: chromatin immunoprecipitation-chip, cellular response to heat
- RPL31B (YLR406C), 60S ribosomal protein eL31 RPL31B: chromatin immunoprecipitation-chip, cellular response to heat
- YLR415C, uncharacterized protein: chromatin immunoprecipitation-chip, cellular response to heat
- SPG4 (YMR107W), Spg4p: chromatin immunoprecipitation-chip, cellular response to heat
- ILV2 (YMR108W), acetolactate synthase catalytic subunit: chromatin immunoprecipitation-chip; microarray RNA expression level
- ASC1 (YMR116C), 40S ribosomal protein RACK1 ASC1: chromatin immunoprecipitation-chip, cellular response to heat
- NCW1 (YMR122W-A), Ncw1p: chromatin immunoprecipitation-chip, cellular response to heat
- BUL1 (YMR275C), ubiquitin-ubiquitin ligase BUL1: chromatin immunoprecipitation-chip, cellular response to heat
- DSK2 (YMR276W), ubiquitin domain-containing protein DSK2: chromatin immunoprecipitation-chip, cellular response to heat
- YMR315W-A, uncharacterized protein: chromatin immunoprecipitation-chip, cellular response to heat
- RNH201 (YNL072W), ribonuclease H2 catalytic subunit RNH201: chromatin immunoprecipitation-chip, cellular response to heat
- PHO23 (YNL097C), Pho23p: chromatin immunoprecipitation-chip, cellular response to heat
- MET4 (YNL103W), Met4p: chromatin immunoprecipitation-chip
- LEU4 (YNL104C), 2-isopropylmalate synthase LEU4: chromatin immunoprecipitation-chip
- MLS1 (YNL117W), malate synthase MLS1: chromatin immunoprecipitation-chip, cellular response to heat
- GIM3 (YNL153C), tubulin-binding prefolding complex subunit GIM3: chromatin immunoprecipitation-chip, cellular response to heat
- TOS6 (YNL300W), Tos6p: chromatin immunoprecipitation-chip, cellular response to heat
- HUB1 (YNR032C-A), ubiquitin-like protein HUB1: chromatin immunoprecipitation-chip, cellular response to heat
- ARC35 (YNR035C), Arc35p: chromatin immunoprecipitation-chip, cellular response to heat
- ZRG17 (YNR039C), Zn(2+) transporter ZRG17: chromatin immunoprecipitation-chip, cellular response to heat
- NOG2 (YNR053C), putative GTPase NOG2: microarray RNA expression level
- SIL1 (YOL031C), Sil1p: chromatin immunoprecipitation-chip, cellular response to heat
- DDR2 (YOL052C-A), Ddr2p: chromatin immunoprecipitation-chip, cellular response to heat
- ARG1 (YOL058W), argininosuccinate synthase: microarray RNA expression level
- MET22 (YOL064C), 3'(2'),5'-bisphosphate nucleotidase: chromatin immunoprecipitation-chip, cellular response to heat
- RRP40 (YOL142W), exosome non-catalytic core subunit RRP40: chromatin immunoprecipitation-chip, cellular response to heat
- RUP1 (YOR138C), Rup1p: chromatin immunoprecipitation-chip, cellular response to heat
- MTR10 (YOR160W), mRNA transport regulator MTR10: chromatin immunoprecipitation-chip, cellular response to heat
- GET4 (YOR164C), protein GET4: chromatin immunoprecipitation-chip, cellular response to heat
- LIP5 (YOR196C), lipoate synthase: chromatin immunoprecipitation-chip, cellular response to heat
- YOR225W: microarray RNA expression level
- ISU2 (YOR226C), putative iron-binding protein ISU2: microarray RNA expression level
- FSF1 (YOR271C), Fsf1p: chromatin immunoprecipitation-chip
- YTM1 (YOR272W), Ytm1p: chromatin immunoprecipitation-chip
- GNT1 (YOR320C), glucose N-acetyltransferase: chromatin immunoprecipitation-chip, cellular response to heat
- YPR158C-D, gag-pol fusion protein: microarray RNA expression level
- HDA3 (YPR179C), Hda3p: chromatin immunoprecipitation-chip, cellular response to heat
